Ligand: MEK inhibitor I
Type: synthetic organic

Targets:
mitogen-activated protein kinase kinase 1 [MAP2K1] (inhibitor, inhibition; pIC50 7.9; human; PMID 15006386)
mitogen-activated protein kinase kinase 3 [MAP2K3] (inhibitor, inhibition; pIC50 6.0; human; PMID 15006386)
mitogen-activated protein kinase kinase 4 [MAP2K4] (inhibitor, inhibition; pIC50 6.0; human; PMID 15006386)